Pathway figure: MetaCore‐based analysis of two major KEGG pathways and their regulatory gene interactions in skeletal and cardiac human fetal mesoangioblasts (MABs)
Paper: Human fetal mesoangioblasts reveal tissue‐dependent transcriptional signatures. Flavio L. Ronzoni, et al. Stem Cells Transl Med. 2020 May;9(5):575-589. PMC7180296, F6
Possible Homo sapiens genes, matched automatically to the figure's text: MYOG, ATR, CP, AKTIP, CA1

Caption: MetaCore‐based analysis of two major KEGG pathways and their regulatory gene interactions in skeletal and cardiac human fetal mesoangioblasts (MABs). A, Canonical pathway representation of the Sk‐MAB‐enriched genes. B, Canonical pathway graph of the ventricle‐enriched genes. Sk, skeletal muscle
